Organism: Homo sapiens
Category: Metabolite Pathway / Drug Action

Summary
Thonzylamine is an H1-antihistamine. H1-antihistamines interfere with the agonist action of histamine at the H1 receptor and are administered to attenuate inflammatory process in order to treat conditions such as allergic rhinitis, allergic conjunctivitis, and urticaria. H1-antihistamines act on H1 receptors in T-cells to inhibit the immune response, in blood vessels to constrict dilated blood vessels, and in smooth muscles of lungs and intestines to relax those muscles. H1-antihistamines interfere with the agonist action of histamine at the H1 receptor and are administered to attenuate inflammatory process in order to treat conditions such as allergic rhinitis, allergic conjunctivitis, and urticaria. H1-antihistamines act on H1 receptors in T-cells to inhibit the immune response, in blood vessels to constrict dilated blood vessels, and in smooth muscles of lungs and intestines to relax those muscles. Allergies causes blood vessel dilation which causes swelling (edema) and fluid leakage. Thonzylamine also inhibits the H1 histamine receptor on bronchiole smooth muscle myocytes. This normally activates the Gq signalling cascade which activates phospholipase C which catalyzes the production of Inositol 1,4,5-trisphosphate (IP3) and Diacylglycerol (DAG). Because of the inhibition, IP3 doesn't activate the release of calcium from the sarcoplasmic reticulum, and DAG doesn't activate the release of calcium into the cytosol of the endothelial cell. This causes a low concentration of calcium in the cytosol, and it, therefore, cannot bind to calmodulin.Calcium bound calmodulin is required for the activation of myosin light chain kinase. This prevents the phosphorylation of myosin light chain 3, causing an accumulation of myosin light chain 3. This causes muscle relaxation, opening up the bronchioles in the lungs, making breathing easier.

Proteins
Protein kinase C alpha type (PRKCA, P17252); Myosin light chain kinase, smooth muscle (MYLK, Q15746); Histamine H1 receptor (HRH1, P35367); Voltage-dependent P/Q-type calcium channel subunit alpha-1A (CACNA1A, O00555); Voltage-dependent L-type calcium channel subunit beta-1 (CACNB1, Q02641); Voltage-dependent calcium channel subunit alpha-2/delta-2 (CACNA2D2, Q9NY47); Inositol 1,4,5-trisphosphate receptor type 1 (ITPR1, Q14643); Myosin light chain 3 (MYL3, P08590); Calmodulin-1 (CALM1, P0DP23); Phospholipase; Calmodulin; Kinase

Genes in the diagram
GNAQ, PLCB1, PPP1CB

Compounds and other labels in the diagram
Calcium; diacylglycerol; Histamine; Inhibition; Inositol 1,4,5-trisphosphate; Magnesium; Manganese; Phosphatidylinositol 4,5-bisphosphate; Protein; Thonzylamine

References
PMID 29126136, PMID 17139284, PMID 17016423, PMID 6387510, PMID 6385987, PMID 7925473, PMID 12508121, PMID 3417683, PMID 3357795, PMID 2789520, PMID 11118617, PMID 10760467, PMID 9628581, PMID 10198165, PMID 8575746

Pathway: Thonzylamine H1 Antihistamine Smooth Muscle Relaxation Action Pathway (SMP0174934, PW176620)